crotonosine biosynthesis (MetaCyc pathway; reactions matched in BKMS-react)

1. (4'R)-11'-hydroxy-10'-methoxy-5'-azaspiro[cyclohexane-1,2'-tricyclo[6.3.1.04,12]dodecane]-'(12'),2,5,8,10'-pentaen-4-one + NADPH + dioxygen + H+ = (4'R)-10,11'-dihydroxy-5'-azaspiro[cyclohexane-1,2'-tricyclo[6.3.1.04,12dodecane]-'(12'),2,5,8,10'-pentaen-4-one + NADP+ + formaldehyde + H2O
   enzyme:  (EC 1.14.13)
   note: natural substrates
   ids: MetaCyc RXN-19233
2. (4'R)-11'-hydroxy-10'-methoxy-5'-azaspiro[cyclohexane-1,2'-tricyclo[6.3.1.04,12]dodecane]-'(12'),2,5,8,10'-pentaen-4-one + NADH + dioxygen + H+ = (4'R)-10,11'-dihydroxy-5'-azaspiro[cyclohexane-1,2'-tricyclo[6.3.1.04,12dodecane]-'(12'),2,5,8,10'-pentaen-4-one + NAD+ + formaldehyde + H2O
   enzyme:  (EC 1.14.13)
   note: natural substrates
   ids: MetaCyc RXN-19233_WOP
3. S-adenosyl-L-methionine + (4'R)-10,11'-dihydroxy-5'-azaspiro[cyclohexane-1,2'-tricyclo[6.3.1.04,12dodecane]-'(12'),2,5,8,10'-pentaen-4-one = S-adenosyl-L-homocysteine + H+ + crotonosine
   enzyme:  (EC 2.1.1)
   note: natural substrates
   ids: MetaCyc RXN-19234
4. S-adenosyl-L-methionine + (R)-norcoclaurine = S-adenosyl-L-homocysteine + (R)-coclaurine + H+
   enzyme: (RS)-norcoclaurine 6-O-methyltransferase (EC 2.1.1.128)
   note: natural substrates
   ids: MetaCyc RXN-5141
5. (R)-coclaurine + NADP+ = (4'R)-11'-hydroxy-10'-methoxy-5'-azaspiro[cyclohexane-1,2'-tricyclo[6.3.1.04,12]dodecane]-'(12'),2,5,8,10'-pentaen-4-one + NADPH + H+
   enzyme: no enzyme assigned
   note: natural substrates
   ids: MetaCyc RXN-19231
Gene names in square brackets are Swiss-Prot proteins with that EC number.